L-valine degradation II (MetaCyc pathway)

3 reactions in ModelSEED biochemistry, ordered through shared intermediates.

1. 2-Oxoglutarate + L-Valine <=> L-Glutamate + 3-Methyl-2-oxobutanoate
  L-Valine:2-oxoglutarate aminotransferase, rxn00903; EC 2.6.1.42, 2.6.1.6
2. H+ + 3-Methyl-2-oxobutanoate => CO2 + isobutanal
  RXN-7643.c, rxn24344; EC 4.1.1.1, 4.1.1.72; dG'0 -4.1 +/- 1.0 kcal/mol (Group contribution)
3. NAD + Isobutyl alcohol <=> NADH + H+ + isobutanal
  RXN-7657.c, rxn24352; EC 1.1.1.1; dG'0 6.9 +/- 0.3 kcal/mol (eQuilibrator)

Classes: L-valine Degradation; Proteinogenic Amino Acid Degradation; Amino Acid Degradation; Degradation/Utilization/Assimilation